# UDP-glycosyltransferase 84A2 (UGT84A2, UniProt Q9LVF0)

Organism: Arabidopsis thaliana
EC: 2.4.1.120

## Function
Sinapate glucosyltransferase (SGT) required for the biosynthesis of the glucose ester sinapoylglucose and subsequently sinapoylmalate and sinapoylcholine. Is the major SGT activity in plant (PubMed:11187886, PubMed:11042211, PubMed:17217457, PubMed:21899608). Plays an important role in sinapoylation of anthocyanins. Sinapoylglucose produced by UGT84A2 is a significant source of sinapoyl moieties for anthocyanins (PubMed:21899608). Indole-3-butyric acid (IBA)-specific glucosyltransferase that catalyzes the glucosylation of the auxin IBA, but not indole-3-acetic acid (IAA). May be involved in flowering regulation through IBA-mediated transcriptional repression of the auxin-response factors ARF6 and ARF8 and downstream flowering pathway genes (PubMed:29027578). Can glucosylate the phytotoxic xenobiotic compound 2,4,5-trichlorophenol (TCP) (PubMed:12721858).

## Reactions catalysed
Uridine diphosphate glucose + Sinapic acid => Uridine 5'-diphosphate + 1-O-Sinapoyl-beta-D-glucose